MNXR179421: RXN-1827

Reaction: alpha-maltose = 2 Amylose + H2O
Mass and charge balanced.
Compounds:
- alpha-maltose (MNXM1106002; chebi:18167), C12H22O11, charge 0, SMILES OC[C@H]1O[C@H](O[C@H]2[C@H](O)[C@@H](O)[C@@H](O)O[C@@H]2CO)[C@H](O)[C@@H](O)[C@@H]1O
- Amylose (MNXM727744; seedM:cpd11735), C6H10O5*2, charge 0, SMILES [*]O[C@H]1O[C@H](CO)[C@@H]([*])[C@H](O)[C@H]1O
- H2O (WATER; mnx:WATER), H2O, charge 0, SMILES [H]O[H]

The same reaction in each source database:
- ModelSEED rxn30797 (RXN-1827; reac_677): H2O + 2 Amylose = alpha-Maltose
